Regulog: Zur - Staphylococcaceae
Species: Staphylococcaceae
Database: RegPrecise 3
Biological process: Zinc homeostasis
Effector: Zinc ion, (Zn2+)
Regulator family: FUR
Regulator type: Transcription factor
Regulation mode: repressor
Genomes: Staphylococcus aureus subsp. aureus N315 (12 genes); Staphylococcus epidermidis ATCC 12228 (11 genes); Staphylococcus haemolyticus JCSC1435 (12 genes); Staphylococcus saprophyticus subsp. saprophyticus ATCC 15305 (9 genes); Staphylococcus carnosus subsp. carnosus TM300 (12 genes); Macrococcus caseolyticus JCSC5402 (2 genes); Staphylococcus capitis SK14 (11 genes)
Most common sites: TAAAACGTAATAATTACTATTTA, TAAATAGTAATTATTACGATTTA, TAAATCGTAATTATTACGATTTA, TAAATCGTAAGAATTCCTAACAA, TAAAACGTAATAATTACGATTTA, TAAATAGTAATGATTACGTTTTA

Regulated gene orthologs, most conserved first:
- SA0806 (hypothetical protein): 6 of 7 genomes (SA0806, SE0639, SH2006, SSP1830, Sca_0550, STACA0001_0181)
- rpsN2 (30S ribosomal protein S14): 6 of 7 genomes (SA1171, SE1018, SH1571, SSP1421, Sca_0977, STACA0001_1579)
- rpmG2 (50S ribosomal protein L33): 6 of 7 genomes (SAS042, SE1017, SH1572, SSP1422, Sca_0976, STACA0001_1578)
- znuC (Zinc ABC transporter, ATP-binding protein ZnuC): 6 of 7 genomes (SA1385, SE1243, SH1360, SSP1200, Sca_1177, STACA0001_1794)
- znuB (Zinc ABC transporter, inner membrane permease protein ZnuB): 6 of 7 genomes (SA1384, SE1242, SH1361, SSP1201, Sca_1176, STACA0001_1793)
- zur (Zinc homeostasis transcriptional regulator Zur, Fur family): 6 of 7 genomes (SA1383, SE1241, SH1362, SSP1202, Sca_1175, STACA0001_1792)
- yciC (Putative metal chaperone, involved in Zn homeostasis, GTPase of COG0523 family): 6 of 7 genomes (SA0410, SE2335, SH0144, Sca_1955, MCCL_0991, STACA0001_1465)
- znuA (Zinc ABC transporter, periplasmic-binding protein ZnuA): 5 of 7 genomes (SH0551, SSP0388, Sca_1971, MCCL_0992, STACA0001_0989)
- SA2203 (putative MFS family major facilitator transporter): 4 of 7 genomes (SA2203, SH0638, SSP0485, STACA0001_1062)
- zinT (Candidate zinc-binding lipoprotein ZinT): 4 of 7 genomes (SA2194, SH0645, SSP0490, STACA0001_1070)
- SA2368 (hypothetical protein): 4 of 7 genomes (SA2368, SE0188, SH0124, Sca_1904)
- SA2370 (hypothetical protein): 3 of 7 genomes (SA2370, SE0191, Sca_1906)
- SA2369 (hypothetical protein): 3 of 7 genomes (SA2369, SE0189, Sca_1905)
- znuA2 (Zinc ABC transporter, periplasmic-binding protein ZnuA): 2 of 7 genomes (SE0193, SH0125)
- Sca_0100 (putative alkylmercury lyase): 2 of 7 genomes (Sca_0100, STACA0001_0760)
